Characterization of a non-nudix pyrophosphatase points to interplay between flavin and NAD(H) homeostasis in Saccharomyces cerevisiae
Characterization of a non-nudix pyrophosphatase points to interplay between flavin and NAD(H) homeostasis in Saccharomyces cerevisiae. Joseph H. Lynch, et al. PLoS One. 2018;13(6):e0198787. PMC6002036, F8

Included are glycolysis (blue), the glyoxylate cycle (rose), fermentation (green), and the citric acid cycle (orange), as well as the connecting steps between the pathways. Also shown are the routes for entry of galactose and glycerol catabolic products into the core glycolysis pathway. Abbreviations not described in the text are as follows: Fru-6-P, fructose-6-phosphate; Fru-1,6-BP, fructose-1,6-bisphophate; GAP, glyceraldehyde-3-phosphate; 1,3-BPG, 1,3-bisphosphoglycerate; 3-PG, 3-phosphoglycerate; 2-PG, 2-phosphoglycerate; PEP, phosphoenolpyruvate; Gal-6-P, galactose-6-phosphate; Glu-1-P, glucose-1-phosphate; UDP-Glu, UDP-glucose; UDP-Gal, UDP-galactose; Acetyl-Carn, acetylcarnitine; α-KG, alpha-ketoglutarate; Succ-CoA, succinyl-CoA; GUT2, mitochondrial G3P dehydrogrenase; ETC, electron transport chain.
